Scenario for the application of minimal cut sets
Can the whole be less than the sum of its parts? Pathway analysis in genome-scale metabolic networks using elementary flux patterns. Christoph Kaleta, et al. Genome Res. 2009 Oct;19(10):1872-1883. PMC2765277, F8

Scenario for the application of minimal cut sets. (A) Reaction network under consideration, which is supplied with acetate and glutamate. It is assumed that the production of histidine should be prevented. Histidine is produced from the central metabolism intermediate ribose-5 phosphate (). Assuming that it is not possible to entirely knock out the reactions r17 and r18 that directly produce ribose-5 phosphate, the reactions r10–r15 are defined as alternative targets (black reactions). (B) In order to determine minimal cut sets, r10–r15 are added to the subsystem containing the outflow reaction of histidine. From the elementary flux patterns, the minimal cut sets can be obtained. (C) Minimal sets of reactions that need to be knocked out to suppress the production of histidine: (black crosses) MCS1; (dark gray crosses) MCS2; (light gray crosses) MCS3. Subsequently, the minimal cut sets can be ranked according to different criteria, like side effects or required effort to knock out the corresponding genes, to determine the optimal knockout strategy. A list of abbreviations can be found in Supplemental material S2.
